Pathway: pyridoxal 5'-phosphate salvage
Organism: Acinetobacter baumannii (strain AB0057)

Class: Cofactor metabolism

Sub-pathway: pyridoxal 5'-phosphate from pyridoxamine 5'-phosphate
Step 1 of 1: Pyridoxine/pyridoxamine 5'-phosphate oxidase, gene pdxH (AB57_3768), UniProt B7ICC6, EC 1.4.3.5
  pyridoxamine 5'-phosphate + O2 + H2O = pyridoxal 5'-phosphate + H2O2 + NH4(+) [RHEA:15817]
  pyridoxine 5'-phosphate + O2 = pyridoxal 5'-phosphate + H2O2 [RHEA:15149]
  Cofactors: FMN
  Evidence for the pathway: by sequence model

Sub-pathway: pyridoxal 5'-phosphate from pyridoxine 5'-phosphate
Step 1 of 1: Pyridoxine/pyridoxamine 5'-phosphate oxidase, gene pdxH (AB57_3768), UniProt B7ICC6, EC 1.4.3.5
  pyridoxamine 5'-phosphate + O2 + H2O = pyridoxal 5'-phosphate + H2O2 + NH4(+) [RHEA:15817]
  pyridoxine 5'-phosphate + O2 = pyridoxal 5'-phosphate + H2O2 [RHEA:15149]
  Cofactors: FMN
  Evidence for the pathway: by sequence model
